Organism: Homo sapiens
Source: DisGeNet, disease

Members (5):
DOK7, MUSK, MYOD1, RAPSN, TUBB2B

Category: Pena-Shokeir syndrome type I